MLLT1 super elongation complex subunit
Class: protein
Family: Acylated lysine reader proteins
Genes: human MLLT1; mouse Mllt1; rat Mllt1

Ligands:
- SR-0813 (inhibitor, inhibition; pKd 7.5; human)